Chd3: innate immunity interactions
Curated in InnateDB. Organism: Mus musculus.

- Complex of 291 interactors (physical association; G3bp1 rna, Mug1 rna, Sepsecs rna, Kif24 rna, Rtn3 rna, Tmem210 rna, Bpifb5 rna, Bcas1 rna, Mamld1 rna, 4933411K16Rik rna, Mfge8 rna, Tead3 rna, Cope rna, P4htm rna, Dnttip1 rna, Rab11fip2 rna, Dnajc10 rna, Src rna, Fbxo28 rna, Fstl4 rna, Mrpl15 rna, Zc3h10 rna, Mob3b rna, Mt4 rna, Bdkrb1 rna, Hmox1 rna, 6030452D12Rik rna, Ubr3 rna, Ikbke rna, Ctnna1 rna, Dcaf7 rna, Kndc1 rna, Camk1g rna, Dcaf5 rna, Hira rna, Ranbp2 rna, Kpnb1 rna, Mink1 rna, BC025446 rna, 1700019G17Rik rna, Ddx17 rna, Taar9 rna, Pgf rna, Mapk8ip2 rna, Rps2 rna, Slc25a4 rna, Chid1 rna, Slc25a1 rna, Pycrl rna, Tmprss3 rna, Gm6460 rna, Draxin rna, Tnxb rna, Fus rna, Rangap1 rna, Stk17b rna, Gtpbp6 rna, Fgfr4 rna, Miox rna, 2310061C15Rik rna, Tnrc6c rna, Nlrc5 rna, Epn1 rna, Dlst rna, Neu1 rna, Asb13 rna, Rere rna, Luc7l2 rna, Srsf1 rna, Ccnc rna, Ebf4 rna, Chd4 rna, Mknk2 rna, Hadh rna, Scarf2 rna, 2310036O22Rik rna, Acsf2 rna, Cxcr4 rna, Ddi2 rna, Mtch2 rna, Zfp692 rna, Ifngr2 rna, March6 rna, Rundc3a rna, Snhg3 rna, Kpna2 rna, Sox15 rna, BC005537 rna, Hdac10 rna, Pcsk7 rna, Npm3 rna, Pfkl rna, Gabarap rna, Serpina10 rna, Ddx51 rna, Sdk2 rna, Csnk1g2 rna, Pi4ka rna, Rnf115 rna, Sumo3 rna, Gnpat rna, Masp2 rna, Tbrg4 rna, Vamp2 rna, Sdf2l1 rna, Alg9 rna, Cth rna, Parvg rna, Tssk5 rna, Sh3rf1 rna, Zranb2 rna, Sec24c rna, Recql5 rna, Psmd6 rna, Parl rna, Rsl24d1 rna, Rnf5 rna, Mdn1 rna, Rab4b rna, Rexo1 rna, Thumpd3 rna, Atp13a2 rna, Pou2af1 rna, Timm23 rna, Chd3 rna, Tmbim6 rna, Ifrd2 rna, Srsf5 rna, Gnas rna, Smg5 rna, Hnrnpab rna, Mal rna, Pex19 rna, Srpr rna, Rnf4 rna, Olfr1163 rna, Traf2 rna, Bap1 rna, Aspa rna, Shisa5 rna, Acaca rna, Ddx50 rna, Olfr684 rna, Rbx1 rna, Coq6 rna, Dtnb rna, Eif4g1 rna, Morc2a rna, Opn5 rna, Anapc2 rna, Lrrc33 rna, Rabggtb rna, Pdia6 rna, Tcf3 rna, Glt8d1 rna, Wdr61 rna, Inhbb rna, Adnp2 rna, Ilf3 rna, Ubp1 rna, Ranbp3 rna, R3hdm1 rna, Mcm7 rna, Xrn2 rna, Hiat1 rna, Mcm4 rna, Pa2g4 rna, P2rx4 rna, Dand5 rna, Slc29a1 rna, Elovl1 rna, Ccna2 rna, Rbm38 rna, Dtymk rna, Appbp2 rna, ORF61 rna, Mef2d rna, Mkrn1 rna, Tkt rna, Ddx49 rna, Dgkz rna, Amy1 rna, Nat10 rna, Ankzf1 rna, Cabin1 rna, Ptp4a2 rna, Lactb2 rna, Pml rna, Imp3 rna, Polr2d rna, Bst2 rna, Emd rna, 2010204K13Rik rna, D4Wsu53e rna, Lrrc71 rna, Rcl1 rna, Arhgap23 rna, Ahcy rna, Bhlhe40 rna, Cyb5r1 rna, Bag3 rna, Ivns1abp rna, Lphn1 rna, Ak2 rna, Spcs3 rna, Tug1 rna, Nedd8 rna, B4galt1 rna, Pitpnm2 rna, 2410001C21Rik rna, Actc1 rna, Rasal1 rna, Rnf123 rna, TDPOZ1 rna, 1300001I01Rik rna, Xrcc6bp1 rna, Rer1 rna, Cyb5b rna, Pcnp rna, Stmn1 rna, Nup62 rna, Gna11 rna, Ncapd2 rna, Dpp7 rna, Vipas39 rna, Arfgap1 rna, Cd72 rna, Mll2 rna, Klhdc2 rna, Mll3 rna, Rmnd1 rna, 2810008D09Rik rna, Wdr77 rna, Slc35c2 rna, Tlk2 rna, Pdcd6 rna, Irf3 rna, Rgl2 rna, Rrnad1 rna, Clk1 rna, BC005624 rna, Zcchc17 rna, Fermt3 rna, Dync1li1 rna, Ing4 rna, Ace rna, Mettl22 rna, Tef rna, Dnaja3 rna, Pafah1b3 rna, Pdcd11 rna, Atp2a1 rna, Sall1 rna, Ctsa rna, Atg4d rna, Rbm6 rna, Slc25a12 rna, Psmb7 rna, Dctn2 rna, Ino80 rna, Chtop rna, Fbxl3 rna, Bmi1 rna, Csnk1d rna, Arl1 rna, Clcn4-2 rna, Tuba3a rna, Oxct1 rna, Trim25 rna, Tbc1d23 rna, Pnp rna, Mbtd1 rna, Trim11 rna, Akt3 rna, Kif1c rna, Prpsap1 rna, Smap2 rna, Larp1 rna, Olfr456 rna, Supt4h1 rna, Spata2 rna, Uhrf1bp1l rna, Sae1 rna). rna immunoprecipitation, B cell, spleen, PMID 23553835